Drug: Pegadricase (USAN)
KEGG drug D10077
Also called: Pegsiticase

Properties
Formula: C1541H2406N396O465S9
Exact mass: 34187.4283
Mol weight: 34208.57
Type: Peptide
Source: Pichia jadinii
Sequence: MSTTLSSSTY GKDNVKFLKV KKDPQNPKKQ EVMEATVTCL LEGGFDTSYT EADNSSIVPT DTVKNTILVL AKTTEIWPIE RFAAKLATHF VEKYSHVSGV SVKIVQDRWV KYAVDGKPHD HSFIHEGGEK RITDLYYKRS GDYKLSSAIK DLTVLKSTGS MFYGYNKCDF TTLQPTTDRI LSTDVDATWV WDNKKIGTVY DIAKAADKGI FDNVYNQARE ITLTTFALEN SPSVQATMFN MATQILEKAC SVYSVSYALP NKHYFLIDLK WKGLENDNEL FYPSPHPNGL IKCTVVRKEK TKL

Efficacy
Antihyperuricemic

Comment
urate oxidase [EC:1.7.3.3]
Treatment of hyperuricemia

Cross-references
CAS: 1040753-26-1
PubChem: 135626797
